L-methionine biosynthesis via salvage pathway in Shewanella frigidimarina (strain NCIMB 400)

Class: Amino-acid biosynthesis

Sub-pathway: S-methyl-5-thio-alpha-D-ribose 1-phosphate from S-methyl-5'-thioadenosine (hydrolase route)
Step 1 of 2: 5'-methylthioadenosine/S-adenosylhomocysteine nucleosidase, gene mtnN (Sfri_2966), UniProt Q07YV9, EC 3.2.2.9
  S-adenosyl-L-homocysteine + H2O = S-(5-deoxy-D-ribos-5-yl)-L-homocysteine + adenine [RHEA:17805]
  S-methyl-5'-thioadenosine + H2O = 5-(methylsulfanyl)-D-ribose + adenine [RHEA:13617]
  5'-deoxyadenosine + H2O => 5-deoxy-D-ribose + adenine [RHEA:29859]
  Function: Catalyzes the irreversible cleavage of the glycosidic bond in both 5'-methylthioadenosine (MTA) and S-adenosylhomocysteine (SAH/AdoHcy) to adenine and the corresponding thioribose, 5'-methylthioribose and S-ribosylhomocysteine, respectively. Also cleaves 5'-deoxyadenosine, a toxic by-product of radical S-adenosylmethionine (SAM) enzymes, into 5-deoxyribose and adenine.
  Evidence for the pathway: by sequence model

Sub-pathway: L-methionine from S-methyl-5-thio-alpha-D-ribose 1-phosphate
Step 3 of 6: Enolase-phosphatase E1, gene mtnC (Sfri_3966), UniProt Q07W23, EC 3.1.3.77
  5-methylsulfanyl-2,3-dioxopentyl phosphate + H2O = 1,2-dihydroxy-5-(methylsulfanyl)pent-1-en-3-one + phosphate [RHEA:21700]
  Cofactors: Mg(2+)
  Function: Bifunctional enzyme that catalyzes the enolization of 2,3-diketo-5-methylthiopentyl-1-phosphate (DK-MTP-1-P) into the intermediate 2-hydroxy-3-keto-5-methylthiopentenyl-1-phosphate (HK-MTPenyl-1-P), which is then dephosphorylated to form the acireductone 1,2-dihydroxy-3-keto-5-methylthiopentene (DHK-MTPene).
  Evidence for the pathway: by sequence model
Step 4 of 6: Enolase-phosphatase E1, gene mtnC (Sfri_3966), UniProt Q07W23, EC 3.1.3.77
  5-methylsulfanyl-2,3-dioxopentyl phosphate + H2O = 1,2-dihydroxy-5-(methylsulfanyl)pent-1-en-3-one + phosphate [RHEA:21700]
  Cofactors: Mg(2+)
  Function: Bifunctional enzyme that catalyzes the enolization of 2,3-diketo-5-methylthiopentyl-1-phosphate (DK-MTP-1-P) into the intermediate 2-hydroxy-3-keto-5-methylthiopentenyl-1-phosphate (HK-MTPenyl-1-P), which is then dephosphorylated to form the acireductone 1,2-dihydroxy-3-keto-5-methylthiopentene (DHK-MTPene).
  Evidence for the pathway: by sequence model
